DnaJ-like protein DjlA (djlA, b0055, UniProt P31680)

Organism: Escherichia coli K-12 MG1655
General function: chaperone binding
Specific function: Regulatory DnaK co-chaperone. Direct interaction between DnaK and DjlA is needed for the induction of the wcaABCDE operon, involved in the synthesis of a colanic acid polysaccharide capsule, possibly through activation of the RcsB/RcsC phosphotransfer signaling pathway. The colanic acid capsule may help the bacterium survive conditions outside the host.

Gene Ontology:
Function: chaperone binding; integral component of membrane; membrane; plasma membrane